An enzyme

This enzyme is Deleted entry.
EC 2.7.1.70
Class: Transferases > Transferring phosphorus-containing groups > Phosphotransferases with an alcohol group as acceptor

Comment:
Deleted entry: protamine kinase. Now included in EC 2.7.11.1, non-specific serine/threonine protein kinase

History:
EC 2.7.1.70 created 1972, deleted 2004
